Human-CXCL17-Macrophage chemotaxis
GO-CAM causal activity model. Organism: Homo sapiens.
Gene products: CXCL17, GPR35

Steps, upstream to downstream:
1. chemokine activity, enabled by CXCL17 [PMID 25411203]
   occurs in: monocyte [PMID 25411203]
   part of: monocyte chemotaxis [PMID 25411203]; positive regulation of cytosolic calcium ion concentration (occurs in monocyte) [PMID 25411203]
   directly positively regulates (+) step 2 (GPR35 G protein-coupled receptor activity / chemokine receptor activity) [PMID 25411203]
2. G protein-coupled receptor activity / chemokine receptor activity, enabled by GPR35 [PMID 25411203]
   occurs in: monocyte [PMID 25411203]
   part of: monocyte chemotaxis [PMID 25411203]; positive regulation of cytosolic calcium ion concentration (occurs in monocyte) [PMID 25411203]
3. chemoattractant activity, enabled by CXCL17 [PMID 25411203]
   occurs in: extracellular region [PMID 25411203]
   part of: monocyte chemotaxis [PMID 25411203]